Data on one enzyme class from the literature (BRENDA) (part 1 of 5)
Reaction: Hydrolysis of proteins to small peptides in the presence of ATP and Mg2+. alpha-Casein is the usual test substrate. In the absence of ATP, only oligopeptides shorter than five residues are hydrolysed (such as succinyl-Leu-Tyr-/-NHMec; and Leu-Tyr-Leu-/-Tyr-Trp, in which cleavage of the -Tyr-/-Leu- and -Tyr-/-Trp bonds also occurs)

Reaction and mechanism:
- Hydrolysis of proteins to small peptides in the presence of ATP and Mg2+. alpha-Casein is the usual test substrate. In the absence of ATP, only oligopeptides shorter than five residues are hydrolysed (such as succinyl-Leu-Tyr-/-NHMec, and Leu-Tyr-Leu-/-Tyr-Trp, in which cleavage of the -Tyr-/-Leu- and -Tyr-/-Trp bonds also occurs) (dual mechanism in which translocation alternates with proteolysis, allowing peptides of more or less unifirm length to be cleaved processively from a translocating substrate); Escherichia coli [Choi 2005]

Natural substrates and products:
- ClpP associates with ClpX or ClpA to form the AAA+ ClpXP or ClpAP proteases; Escherichia coli [Lee 2010]
- ClpP binds to AAA+ ATPase/unfoldase, ClpA or ClpX; Escherichia coli [Effantin 2010]
- ClpP is present in a wide range of prokaryotic and eukaryotic cells and is highly conserved in plant chloroplasts; Escherichia coli [Maurizi 1990b]
- ClpP linked to many activities, including sporulation, cell competence, stress tolerance and regulation of gene expression; Bacillus subtilis [Porankiewicz 1999]
- ClpP requires association with ClpA or ClpX to unfold and thread protein substrates through the axial pore into the inner chamber where degradation occurs; Bacillus subtilis, Escherichia coli [Alexopoulos 2012]
- ClpXP appears to be involved in plasmid maintenance and in phage Mu virulence; Escherichia coli, Escherichia coli CSH100 (ClpA) [Maurizi 1994]
- enzyme complex ClpPRS consisting of five ClpP protease molecules, four nonproteolytic ClpR molecules, and two associated ClpS molecules, is central to chloroplast biogenesis, thylakoid protein homeostasis, and plant development; Arabidopsis thaliana [Rudella 2006]
- physiological activation of Mu-dependent DNA rearrangements requires Clp functions. Clp plays a role in monitoring the physiological status of the cell; Escherichia coli [Shapito 1993]
- removing of irreversibly damaged polypeptides; Escherichia coli [Porankiewicz 1999]
- stress- and starvation-induced bulk protein turnover depends virtually exclusively on enzyme, which is also essential for intracellular protein quality control; Bacillus subtilis [Kock 2004]
- the high degree of similarity among the ClpA-like proteins suggests that Clp-like proteases are likely to be important participants in energy-dependent proteolysis in prokaryotic and eukaryotic cells; Escherichia coli, Escherichia coli CSH100 (ClpA) [Maurizi 1994]
- additional information; comment, then products: selectivity of degradation by ClpP in vivo is determined by interaction of ClpP with different regulatory ATPase subunits (not stated); Escherichia coli [Gottesman 1993]
- antitoxin epsilon + H2O -> ? (Epsilon is an antitoxin of the Epsilon/Zeta toxin-antitoxin system family, purified Zeta toxin protects the Epsilon protein from rapid ClpXP-catalyzed degradation); Bacillus subtilis [Brzozowska 2014]
- central competence regulator sigmax + H2O -> ? (adaptor protein MecA ultimately targets sigmaX for its degradation by the ClpCP protease in an ATP-dependent manner); Streptococcus thermophilus, Streptococcus thermophilus ATCC BAA-250 [Wahl 2014]
- FixK2 + H2O -> ? (substrate is a CRP-like transcription factor that controls the endosymbiotic lifestyle of Bradyrhizobium japonicum. Degradation occurs by the ClpAP1 chaperone-protease complex, but not by the ClpXP1 chaperone-protease complex, and is inhibited by the ClpS1 adaptor protein. The last 12 amino acids of FixK2 are recognized by ClpA); Bradyrhizobium japonicum [Bonnet 2013]
- FlhC subunit + H2O + ATP -> ? (subunit of the flagellar master transcriptional regulator complex, FlhD4C2. Flagellum-related protein FliT selectively increases ClpXP-dependent proteolysis of the FlhC subunit in the FlhD4C2 complex. FliT promotes the affinity of ClpX against FlhD4C2 complex, whereas FliT does not directly interact with ClpX. FliT interacts with the FlhC in FlhD4C2 complex and increases the presentation of the FlhC recognition region to ClpX. The DNA-bound form of FlhD4C2 complex is resistant to ClpXP proteolysis); Salmonella enterica, Salmonella enterica ATCC 700720 [Sato 2014]
- Starvation proteins + H2O -> ? (the ClpP proteolytic subunit plays a subtle but important role when cells are recovering from starvation. This enzyme is important in the selective degradation of starvation proteins when growth resumes); Escherichia coli [Damerau 1993]

Enzyme: EC 3.4.21.92: Endopeptidase Clp.
Class: Hydrolases > Acting on peptide bonds (peptidases) > Serine endopeptidases
Synonyms: Protease Ti, ATP-dependent Clp protease, endopeptidase Ti, Caseinolytic protease, ClpP, Clp protease, endopeptidase Clp, Heat shock protein F21.5, stress protein G7, ClpQ, ClpC, ClpA, ClpB, ClpX, ClpY, ClpAP protease, ClpS1, nClpP7, nClpP8, ClpP protease complex, CLP, ClpXP, ClpCP protease, ClpC ATPase, ClpP Protease, ClpP Peptidase, Clp proteolytic subunit, heat-shock protease ClpP, ClpAP, ClpP3, ClpR, ClpP3/R complex, ClpCP3/R protease, ClpE, PfClpP, ClpX2, ATP-dependent caseinolytic protease, ClpP1 protease, ClpP2 protease, ClpXP protease, BsClpP, ClpC1, ATP-dependent Clp protease proteolytic subunit 1, ClpP1, ATP-dependent Clp protease proteolytic subunit 2, ClpP2, CplC, ClpP1P2
Protein:
- Escherichia coli, Bordetella pertussis, Chlorobaculum tepidum, Clostridium acetobutylicum, Deinococcus radiodurans, Enterococcus faecalis, Helicobacter pylori, Listeria monocytogenes, Myxococcus xanthus, Porphyromonas gingivalis, Pseudomonas aeruginosa, Rhodobacter capsulatus, Salmonella enterica subsp. enterica serovar Typhimurium, Shewanella putrefaciens, Streptococcus pyogenes, Streptomyces coelicolor, Bacillus subtilis, Streptococcus pneumoniae, Arabidopsis thaliana, Homo sapiens, Mycobacterium tuberculosis, Plasmodium falciparum, Synechococcus elongatus, Staphylococcus aureus, Streptococcus pneumoniae TIGR4, Streptococcus mutans, Azotobacter vinelandii, Dickeya dadantii, Caulobacter vibrioides, Chlamydomonas reinhardtii, Actinobacillus pleuropneumoniae, Escherichia coli BB4561, Arabidopsis thaliana Col-0 [Gottesman 1990a, Maurizi 1990a, Gottesman 1990b, Katayama 1988, Damerau 1993, Gottesman 1993, Maurizi 1991, Maurizi 1990b, Geuskens 1992, Shapito 1993, Porankiewicz 1999, Smith 1999, Ishikawa 2001, Choi 2005, Kock 2004, Gribun 2005, Hinnerwisch 2005, Rudella 2006, Yu 2007, Stanne 2007, Farrell 2007, Prepiak 2007, Frees 2007, Jennings 2008, Boettcher 2008]
- further papers [Andersson 2009, Kim 2008, Cao 2008, Hahn 2009, Geiger 2011, Wu 2010, Maillard 2011, Religa 2011, Camberg 2011, Effantin 2010, Lee 2010, Nager 2011, Kajfasz 2011, Cohn 2011, Martinez-Noel 2011, Li 2010, Sjoegren 2011, Kimber 2010, Sen 2013, Gersch 2014, Brzozowska 2014, Bhat 2013, Derrien 2012, Xie 2013, Lee 2013]
- further papers [Aguado 2015, Weinhaeupl 2018, Tapken 2015]
- CSH100 (ClpA); Escherichia coli CSH100 (ClpA) [Maurizi 1994]
- CSH100 (ClpA); wild-type Escherichia coli cells transformed with the multicopy plasmid pWPC9 (ClpP); Escherichia coli [Maurizi 1994]
- CplP1 isoform; Synechococcus elongatus [Barker-Astrom 2005]
- RGC125 (lon-); Escherichia coli, Escherichia coli RGC125 (lon-) [Hwang 1988, Woo 1989]
- W3110 B178; Escherichia coli, Escherichia coli W3110 B178 [Wojtkowiak 1993]
- ecotype Columbia, ClpS1 (nClpC like); Arabidopsis thaliana [Peltier 2001]
- enterohaemorrhagic Escherichia coli, EHEC; Escherichia coli [Kitagawa 2011]
- isoform ClpP4; Arabidopsis thaliana [Zheng 2006]
- mutant overexpressing chlorophyllide a oxygenase and mutant in the ClpC1 gene; Arabidopsis thaliana [Nakagawara 2007]
- mutant with deleted clpP; Staphylococcus aureus [Michel 2006]
- mutant with deleted clpP peptidase gene; Bacillus subtilis [Zellmeier 2006]
- pea, L. cv. Alaska; Pisum sativum [Halperin 2001]
- possesses two ClpP proteolytic subunits; Mycobacterium tuberculosis [Ollinger 2012]
- strain NCTC11168, mutants are constructed by replacing the central parts of the C. jejuni clpP genes with a cat gene; Campylobacter jejuni, Campylobacter jejuni NCTC 11168 [Cohn 2007]
- strains SG20250 and SG22159; Escherichia coli [Jana 2009]
- wild type and mutant transfected with an antisense clpP6 plasmid; Arabidopsis thaliana [Sjoegren 2006]
- wild-type cells K12 and mutants in which the gene for the ATP-dependent Lon protease is deleted; Escherichia coli [Katayama-Fujimura 1987]
- x tremuloides; Populus tremula [Porankiewicz 1999]
- clpC (Q5M6G1); Streptococcus thermophilus, Streptococcus thermophilus ATCC BAA-250 [Wahl 2014]
- clpC1 (P9WPC9); Mycobacterium tuberculosis, Mycobacterium tuberculosis H37Rv [Marsee 2018]
- clpP (B7TX39) (SS101); Pseudomonas fluorescens, Pseudomonas fluorescens SS101 [de Bruijn 2009]
- clpP (B8GX16); Caulobacter vibrioides [Porankiewicz 1999]
- clpP (O49081); Fritillaria agrestis [Porankiewicz 1999]
- clpP (O67357); Aquifex aeolicus [Porankiewicz 1999]
- Clpp (O88696); Mus musculus [Porankiewicz 1999]
- Clpp (O88696) (muscle creatine kinase mice); Mus musculus [Guillon 2009]
- clpP (P0A6G7); Escherichia coli [Alexopoulos 2012, Amor 2016, Shi 2018]
- clpP (P0C312) (rice); Oryza sativa [Porankiewicz 1999]
- clpP (P12208); Marchantia polymorpha [Porankiewicz 1999]
- clpP (P12210) (tobacco); Nicotiana tabacum [Porankiewicz 1999]
- clpP (P24064); Triticum aestivum [Porankiewicz 1999]
- clpP (P30063); Epifagus virginiana [Porankiewicz 1999]
- clpP (P36387); Pinus contorta [Porankiewicz 1999]
- clpP (P36398); Streptococcus salivarius [Porankiewicz 1999]
- clpP (P41609); Pinus thunbergii [Porankiewicz 1999]
- clpP (P42379); Chlamydomonas moewusii [Porankiewicz 1999]
- clpP (P42380); Chlamydomonas reinhardtii [Porankiewicz 1999]
- clpP (P43867); Haemophilus influenzae [Porankiewicz 1999]
- clpP (P54414); Paracoccus denitrificans [Porankiewicz 1999]
- clpP (P56317); Chlorella vulgaris [Porankiewicz 1999]
- clpP (P63786); Staphylococcus aureus, Staphylococcus aureus MW2 [Ni 2016]
- clpP (P63787); Streptococcus pneumoniae TIGR4 [Cao 2009]
- clpP (P80244); Bacillus subtilis [Porankiewicz 1999, Lee 2011, Alexopoulos 2012]
- clpP (P80244) (proteolytic subunit ClpP); Bacillus subtilis, Bacillus subtilis 168 [Trentini 2016]
- CLPP (Q16740); Homo sapiens [Porankiewicz 1999, Hansen 2008, Zhang 2016]
- clpP (Q2G036); Staphylococcus aureus, Staphylococcus aureus NCTC 8325 [Gersch 2015]
- clpP (Q9ZAB0); Lactococcus lactis [Porankiewicz 1999]
- clpp-1 (Q27539); Caenorhabditis elegans [Porankiewicz 1999]
- clpP-A (Q36863); Cyanophora paradoxa [Porankiewicz 1999]
- clpP1 (P38002); Chlamydia trachomatis [Porankiewicz 1999]
- clpP1 (P54416), clpP3 (P74467), clpP2 (Q59993) (clpP1 (P54416): strain PCC 6803-1; clpP3 (P74467): strain PCC 6803-3; clpP2 (Q59993): strain PCC 6803-2); Synechocystis sp. [Porankiewicz 1999]
- clpP1 (P56772), Q787X4; Arabidopsis thaliana [Porankiewicz 1999]
- clpP1 (P9WPC5), clpP2 (P9WPC3); Mycobacterium tuberculosis, Mycobacterium tuberculosis H37Rv [Porankiewicz 1999]
- clpP1 (P9WPC5), clpP2 (P9WPC3) (P9WPC5 i.e. subunit P1, P9WPC3 i.e. subunit P2); Mycobacterium tuberculosis, Mycobacterium tuberculosis H37Rv [Choules 2019, Leodolter 2015]
- clpP2 (O30612), clpP (Q60107); Yersinia enterocolitica [Porankiewicz 1999]
- clpP2 (O34125), clpP1 (P54415) (strain PCC 7942-3; clpP2 (O34125): strain PCC 7942-2; clpP1 (P54415): strain PCC 7942-1); Synechococcus sp. [Porankiewicz 1999]
- clpP2 (O51698); Borreliella burgdorferi [Porankiewicz 1999]
- clpP2 (O84003); Treponema pallidum [Porankiewicz 1999]
- clpP2 (P9WPC3) (subunit ClpP2); Mycobacterium tuberculosis, Mycobacterium tuberculosis H37Rv [Li 2014]
- clpP2 (P9WPC3), clpP1 (P9WPC5) (clpP2 (P9WPC3): protease subunit ClpP2; clpP1 (P9WPC5): protease subunit ClpP1); Mycobacterium tuberculosis, Mycobacterium tuberculosis H37Rv [Personne 2013]
- clpP2 (Q73XM8) (ATP-dependent subunit 2); Mycobacterium avium subsp. paratuberculosis [Gumber 2009]
- clpP2 (Q89KG1) (proteolytic subunit); Bradyrhizobium japonicum [Bonnet 2013]
- clpP3 (Q9L4P3); Synechococcus elongatus, Synechococcus elongatus PCC 7942 [Tryggvesson 2012]
- clpX (P0A6H1); Escherichia coli [Cordova 2014]
- clpX (Q8ZRC0) (serovar typhimurium); Salmonella enterica, Salmonella enterica ATCC 700720 [Sato 2014]
- O97252 (parasite contains four Clp ATPases, one protease subunit ClpP and one inactive protease ClpR); Plasmodium falciparum [El Bakkouri 2010]
- O97252 (proteolytic subunit); Plasmodium falciparum [Lin 2009]
- Q42886; Solanum lycopersicum [Porankiewicz 1999]
- rps12-A (P12340) (corn, maize); Zea mays [Porankiewicz 1999]

References:
[Gottesman 1990a] Gottesman, S.; Clark, W.P.; Maurizi, M.R. The ATP-dependent Clp protease of Escherichia coli. Sequence of clpA and identification of a Clp-specific substrate (1990), J. Biol. Chem., 265, 7886-7893.
[Maurizi 1990a] Maurizi, M.R.; Clark, W.P.; Katayama, Y.; Rudikoff, S.; Pumphrey, J.; Bowers, B.; Gottesman, S. Sequence and structure of Clp P, the proteolytic component of the ATP-dependent Clp protease of Escherichia coli (1990), J. Biol. Chem., 265, 12536-12545.
[Maurizi 1994] Maurizi, M.R.; Thompson, M.W.; Singh, S.K.; Kim, S.H. Endopeptidase Clp: ATP-dependent Clp protease from Escherichia coli (1994), Methods Enzymol., 244, 314-331.
[Gottesman 1990b] Gottesman, S.; Squires, C.; Pichersky, E.; Carrington, M.; Hobbs, M.; Mattick, J.S.; Dalrymple, B.; Kuramitsu, H.; Shiroza, T.; Foster, T.; Clark, W.P.; Ross, B.; Squires, C.L.; Maurizi, M.R. Conservation of the regulatory subunit for the Clp ATP-dependent protease in prokaryotes and eukaryotes (1990), Proc. Natl. Acad. Sci. USA, 87, 3513-3517.
[Hwang 1988] Hwang, B.J.; Woo, K.M.; Goldberg, A.L.; Chung, C.H. Protease Ti, a new ATP-dependent protease in Escherichia coli, contains protein-activated ATPase and proteolytic functions in distinct subunits (1988), J. Biol. Chem., 263, 8727-8734.
[Katayama-Fujimura 1987] Katayama-Fujimura, Y.; Gottesman, S.; Maurizi, M.R. A multiple-component, ATP-dependent protease from Escherichia coli (1987), J. Biol. Chem., 262, 4477-4485.
[Katayama 1988] Katayama, Y.; Gottesman, S.; Pumphrey, J.; Rudikoff, S.; Clark, W.P.; Mauritzi, M.R. The two-component, ATP-dependent Clp protease of Escherichia coli. Purification, cloning, and mutational analysis of the ATP-binding component (1988), J. Biol. Chem., 263, 15226-15236.
[Damerau 1993] Damerau, K.; St.John, A.C. Role of Clp protease subunits in degradation of carbon starvation proteins in Escherichia coli (1993), J. Bacteriol., 175, 53-63.
[Woo 1989] Woo, K.M.; Chung, W.J.; Ha, D.B.; Goldberg, A.L.; Chung, C.H. Protease Ti from Escherichia coli requires ATP hydrolysis for protein breakdown but not for hydrolysis of small peptides (1989), J. Biol. Chem., 264, 2088-2091.
[Wojtkowiak 1993] Wojtkowiak, D.; Geogopoulos, C.; Zylicz, M. Isolation and characterization of ClpX, a new ATP-dependent specificity component of the Clp protease of Escherichia coli (1993), J. Biol. Chem., 268, 22609-22617.
[Gottesman 1993] Gottesman, S.; Clark, W.P.; de Crecy-Lagard, V.; Maurizi, M.R. ClpX, an alternative subunit for the ATP-dependent Clp protease of Escherichia coli. Sequence and in vivo activities (1993), J. Biol. Chem., 268, 22618-22626.
[Maurizi 1991] Maurizi, M.R. ATP-promoted interaction between Clp A and Clp P in activation of Clp protease from Escherichia coli (1991), Biochem. Soc. Trans., 19, 719-723.
[Maurizi 1990b] Maurizi, M.R.; Clark, W.P.; Kim, S.H.; Gottesman, S. Clp P represents a unique family of serine proteases (1990), J. Biol. Chem., 265, 12546-12552.
[Geuskens 1992] Geuskens, V.; Mhammedi-Alaoui, A.; Desmet, L.; Toussaint, A. Virulence in bacteriophage Mu: a case of trans-dominant proteolysis by the Escherichia coli Clp serine protease (1992), EMBO J., 11, 5121-5127.
[Shapito 1993] Shapito, J.A. A role for the Clp protease in activating Mu-mediated DNA rearrangements (1993), J. Bacteriol., 175, 2625-2631.
[Peltier 2001] Peltier, J.B.; Ytterberg, J.; Liberles, D.A.; Roepstorff, P.; van Wijk, K.J. Identification of a 350-kDa ClpP protease complex with 10 different Clp isoforms in chloroplasts of Arabidopsis thaliana (2001), J. Biol. Chem., 276, 16318-16327.
[Porankiewicz 1999] Porankiewicz, J.; Wang, J.; Clarke, A.K. New insights into the ATP-dependent Clp protease: Escherichia coli and beyond (1999), Mol. Microbiol., 32, 449-458.
[Halperin 2001] Halperin, T.; Ostersetzer, O.; Adam, Z. ATP-dependent association between subunits of Clp protease in pea chloroplasts (2001), Planta, 213, 614-619.
[Smith 1999] Smith, C.K.; Baker, T.A.; Sauer, R.T. Lon and Clp family proteases and chaperones share homologous substrate-recognition domains (1999), Proc. Natl. Acad. Sci. USA, 96, 6678-6682.
[Ishikawa 2001] Ishikawa, T.; Beuron, F.; Kessel, M.; Wickner, S.; Maurizi, M.R.; Steven, A.C. Translocation pathway of protein substrates in ClpAP protease (2001), Proc. Natl. Acad. Sci. USA, 98, 4328-4333.
[Barker-Astrom 2005] Barker-Astrom, K.; Schelin, J.; Gustafsson, P.; Clarke, A.K.; Campbell, D.A. Chlorosis during nitrogen starvation is altered by carbon dioxide and temperature status and is mediated by the ClpP1 protease in Synechococcus elongatus (2005), Arch. Microbiol., 183, 66-69.
[Choi 2005] Choi, K.H.; Licht, S. Control of peptide product sizes by the energy-dependent protease ClpAP (2005), Biochemistry, 44, 13921-13931.
[Kock 2004] Kock, H.; Gerth, U.; Hecker, M. The ClpP peptidase is the major determinant of bulk protein turnover in Bacillus subtilis (2004), J. Bacteriol., 186, 5856-5864.
[Gribun 2005] Gribun, A.; Kimber, M.S.; Ching, R.; Sprangers, R.; Fiebig, K.M.; Houry, W.A. The ClpP double ring tetradecameric protease exhibits plastic ring-ring interactions, and the N termini of its subunits form flexible loops that are essential for ClpXP and ClpAP complex formation (2005), J. Biol. Chem., 280, 16185-16196.
[Hinnerwisch 2005] Hinnerwisch, J.; Reid, B.G.; Fenton, W.A.; Horwich, A.L. Roles of the N-domains of the ClpA unfoldase in binding substrate proteins and in stable complex formation with the ClpP protease (2005), J. Biol. Chem., 280, 40838-40844.
[Rudella 2006] Rudella, A.; Friso, G.; Alonso, J.M.; Ecker, J.R.; van Wijk, K.J. Downregulation of ClpR2 leads to reduced accumulation of the ClpPRS protease complex and defects in chloroplast biogenesis in Arabidopsis (2006), Plant Cell, 18, 1704-1721.
[Zheng 2006] Zheng, B.; Macdonald, T.M.; Sutinen, S.; Hurry, V.; Clarke, A.K. A nuclear-encoded ClpP subunit of the chloroplast ATP-dependent Clp protease is essential for early development in Arabidopsis thaliana (2006), Planta, 224, 1103-1115.
[Nakagawara 2007] Nakagawara, E.; Sakuraba, Y.; Yamasato, A.; Tanaka, R.; Tanaka, A. Clp protease controls chlorophyll b synthesis by regulating the level of chlorophyllide a oxygenase (2007), Plant J., 49, 800-809.
[Cohn 2007] Cohn, M.T.; Ingmer, H.; Mulholland, F.; J?rgensen, K.; Wells, J.M.; Br?ndsted, L. Contribution of conserved ATP-dependent proteases of Campylobacter jejuni to stress tolerance and virulence (2007), Appl. Environ. Microbiol., 73, 7803-7813.
[Yu 2007] Yu, A.Y.; Houry, W.A. ClpP: a distinctive family of cylindrical energy-dependent serine proteases (2007), FEBS Lett., 581, 3749-3757.
[Michel 2006] Michel, A.; Agerer, F.; Hauck, C.R.; Herrmann, M.; Ullrich, J.; Hacker, J.; Ohlsen, K. Global regulatory impact of ClpP protease of Staphylococcus aureus on regulons involved in virulence, oxidative stress response, autolysis, and DNA repair (2006), J. Bacteriol., 188, 5783-5796.
[Stanne 2007] Stanne, T.M.; Pojidaeva, E.; Andersson, F.I.; Clarke, A.K. Distinctive types of ATP-dependent Clp proteases in cyanobacteria (2007), J. Biol. Chem., 282, 14394-14402.
[Farrell 2007] Farrell, C.M.; Baker, T.A.; Sauer, R.T. Altered specificity of a AAA+ protease (2007), Mol. Cell, 25, 161-166.
[Prepiak 2007] Prepiak, P.; Dubnau, D. A peptide signal for adapter protein-mediated degradation by the AAA+ protease ClpCP (2007), Mol. Cell, 26, 639-647.
[Zellmeier 2006] Zellmeier, S.; Schumann, W.; Wiegert, T. Involvement of Clp protease activity in modulating the Bacillus subtilissigmaw stress response (2006), Mol. Microbiol., 61, 1569-1582.
[Frees 2007] Frees, D.; Savijoki, K.; Varmanen, P.; Ingmer, H. Clp ATPases and ClpP proteolytic complexes regulate vital biological processes in low GC, Gram-positive bacteria (2007), Mol. Microbiol., 63, 1285-1295.
[Sjoegren 2006] Sjoegren, L.L.; Stanne, T.M.; Zheng, B.; Sutinen, S.; Clarke, A.K. Structural and functional insights into the chloroplast ATP-dependent Clp protease in Arabidopsis (2006), Plant Cell, 18, 2635-2649.
[Jennings 2008] Jennings, L.D.; Bohon, J.; Chance, M.R.; Licht, S. The ClpP N-terminus coordinates substrate access with protease active site reactivity (2008), Biochemistry, 47, 11031-11040.
[Jana 2009] Jana, B.; Panja, S.; Saha, S.; Basu, T. Mechanism of protonophores-mediated induction of heat-shock response in Escherichia coli (2009), BMC Microbiol., 9, 20.
[Guillon 2009] Guillon, B.; Bulteau, A.L.; Wattenhofer-Donze, M.; Schmucker, S.; Friguet, B.; Puccio, H.; Drapier, J.C.; Bouton, C. Frataxin deficiency causes upregulation of mitochondrial Lon and ClpP proteases and severe loss of mitochondrial Fe-S proteins (2009), FEBS J., 276, 1036-1047.
[Boettcher 2008] Boettcher, T.; Sieber, S.A. Beta-lactones as specific inhibitors of ClpP attenuate the production of extracellular virulence factors of Staphylococcus aureus (2008), J. Am. Chem. Soc., 130, 14400-14401.
[de Bruijn 2009] de Bruijn, I.; Raaijmakers, J.M. Regulation of cyclic lipopeptide biosynthesis in Pseudomonas fluorescens by the ClpP protease (2009), J. Bacteriol., 191, 1910-1923.
[Andersson 2009] Andersson, F.I.; Tryggvesson, A.; Sharon, M.; Diemand, A.V.; Classen, M.; Best, C.; Schmidt, R.; Schelin, J.; Stanne, T.M.; Bukau, B.; Robinson, C.V.; Witt, S.; Mogk, A.; Clarke, A.K. Structure and function of a novel type of ATP-dependent CLP protease (2009), J. Biol. Chem., 284, 13519-13532.
[Kim 2008] Kim, D.Y.; Kim, K.K. The structural basis for the activation and peptide recognition of bacterial ClpP (2008), J. Mol. Biol., 379, 760-771.
[Cao 2008] Cao, J.; Chen, T.; Li, D.; Wong, C.K.; Chen, D.; Xu, W.; Zhang, X.; Lam, C.W.; Yin, Y. Mucosal immunization with purified ClpP could elicit protective efficacy against pneumococcal pneumonia and sepsis in mice (2008), Microbes Infect., 10, 1536-1542.
[Hahn 2009] Hahn, J.; Kramer, N.; Briley, K.; Dubnau, D. McsA and B mediate the delocalization of competence proteins from the cell poles of Bacillus subtilis (2009), Mol. Microbiol., 72, 202-215.
[Hansen 2008] Hansen, J.; Corydon, T.J.; Palmfeldt, J.; Duerr, A.; Fontaine, B.; Nielsen, M.N.; Christensen, J.H.; Gregersen, N.; Bross, P. Decreased expression of the mitochondrial matrix proteases Lon and ClpP in cells from a patient with hereditary spastic paraplegia (SPG13) (2008), Neuroscience, 153, 474-482.
[Cao 2009] Cao, J.; Gong, Y.; Li, D.; Yin, N.; Chen, T.; Xu, W.; Zhang, X.; Yin, Y. CD4(+) T lymphocytes mediated protection against invasive pneumococcal infection induced by mucosal immunization with ClpP and CbpA (2009), Vaccine, 27, 2838-2844.
[Gumber 2009] Gumber, S.; Taylor, D.L.; Whittington, R.J. Evaluation of the immunogenicity of recombinant stress-associated proteins during Mycobacterium avium subsp. paratuberculosis infection: Implications for pathogenesis and diagnosis (2009), Vet. Microbiol., 137, 290-296.
[Lin 2009] Lin, W.; Chan, M.; Sim, T.S. Atypical caseinolytic protease homolog from Plasmodium falciparum possesses unusual substrate preference and a functional nuclear localization signal (2009), Parasitol. Res., 105, 1715-1722.
[Geiger 2011] Geiger, S.; Boettcher, T.; Sieber, S.; Cramer, P. A conformational switch underlies ClpP protease function (2011), Angew. Chem. Int. Ed. Engl., 50, 5749-5752.
[Wu 2010] Wu, H.; Ji, Y.; Du, J.; Kong, D.; Liang, H.; Ling, H.Q. ClpC1, an ATP-dependent Clp protease in plastids, is involved in iron homeostasis in Arabidopsis leaves (2010), Ann. Bot., 105, 823-833.
[Maillard 2011] Maillard, R.A.; Chistol, G.; Sen, M.; Righini, M.; Tan, J.; Kaiser, C.M.; Hodges, C.; Martin, A.; Bustamante, C. ClpX(P) generates mechanical force to unfold and translocate its protein substrates (2011), Cell, 145, 459-469.
[Religa 2011] Religa, T.L.; Ruschak, A.M.; Rosenzweig, R.; Kay, L.E. Site-directed methyl group labeling as an NMR probe of structure and dynamics in supramolecular protein systems: applications to the proteasome and to the ClpP protease (2011), J. Am. Chem. Soc., 133, 9063-9068.
[Camberg 2011] Camberg, J.L.; Hoskins, J.R.; Wickner, S. The interplay of ClpXP with the cell division machinery in Escherichia coli (2011), J. Bacteriol., 193, 1911-1918.
[Ollinger 2012] Ollinger, J.; OMalley, T.; Kesicki, E.A.; Odingo, J.; Parish, T. Validation of the essential ClpP protease in Mycobacterium tuberculosis as a novel drug target (2012), J. Bacteriol., 194, 663-668.
[Effantin 2010] Effantin, G.; Maurizi, M.R.; Steven, A.C. Binding of the ClpA unfoldase opens the axial gate of ClpP peptidase (2010), J. Biol. Chem., 285, 14834-14840.
[Lee 2010] Lee, M.E.; Baker, T.A.; Sauer, R.T. Control of substrate gating and translocation into ClpP by channel residues and ClpX binding (2010), J. Mol. Biol., 399, 707-718.
[El Bakkouri 2010] El Bakkouri, M.; Pow, A.; Mulichak, A.; Cheung, K.L.; Artz, J.D.; Amani, M.; Fell, S.; de Koning-Ward, T.F.; Goodman, C.D.; McFadden, G.I.; Ortega, J.; Hui, R.; Houry, W.A. The Clp chaperones and proteases of the human malaria parasite Plasmodium falciparum (2010), J. Mol. Biol., 404, 456-477.
[Nager 2011] Nager, A.R.; Baker, T.A.; Sauer, R.T. Stepwise unfolding of a beta-barrel protein by the AAA+ ClpXP protease (2011), J. Mol. Biol., 413, 4-16.
[Kajfasz 2011] Kajfasz, J.K.; Abranches, J.; Lemos, J.A. Transcriptome analysis reveals that ClpXP proteolysis controls key virulence properties of Streptococcus mutans (2011), Microbiology, 157, 2880-2890.
[Kitagawa 2011] Kitagawa, R.; Takaya, A.; Yamamoto, T. Dual regulatory pathways of flagellar gene expression by ClpXP protease in enterohaemorrhagic Escherichia coli (2011), Microbiology, 157, 3094-3103.
[Cohn 2011] Cohn, M.T.; Kjelgaard, P.; Frees, D.; Penades, J.R.; Ingmer, H. Clp-dependent proteolysis of the LexA N-terminal domain in Staphylococcus aureus (2011), Microbiology, 157, 677-684.
[Lee 2011] Lee, B.; Kim, M.; Song, H. Structural insights into the conformational diversity of ClpP from Bacillus subtilis (2011), Mol. Cells, 32, 589-595.
[Martinez-Noel 2011] Martinez-Noel, G.; Curatti, L.; Hernandez, J.A.; Rubio, L.M. NifB and NifEN protein levels are regulated by ClpX2 under nitrogen fixation conditions in Azotobacter vinelandii (2011), Mol. Microbiol., 79, 1182-1193.
[Li 2010] Li, Y.; Yamazaki, A.; Zou, L.; Biddle, E.; Zeng, Q.; Wang, Y.; Lin, H.; Wang, Q.; Yang, C.H. ClpXP protease regulates the type III secretion system of Dickeya dadantii 3937 and is essential for the bacterial virulence (2010), Mol. Plant Microbe Interact., 23, 871-878.
[Sjoegren 2011] Sjoegren, L.L.; Clarke, A.K. Assembly of the chloroplast ATP-dependent Clp protease in Arabidopsis is regulated by the ClpT accessory proteins (2011), Plant Cell, 23, 322-332.
[Kimber 2010] Kimber, M.S.; Yu, A.Y.; Borg, M.; Leung, E.; Chan, H.S.; Houry, W.A. Structural and theoretical studies indicate that the cylindrical protease ClpP samples extended and compact conformations (2010), Structure, 18, 798-808.
[Tryggvesson 2012] Tryggvesson, A.; Stahlberg, F.M.; Mogk, A.; Zeth, K.; Clarke, A.K. Interaction specificity between the chaperone and proteolytic components of the cyanobacterial Clp protease (2012), Biochem. J., 446, 311-320.
[Sen 2013] Sen, M.; Maillard, R.; Nyquist, K.; Rodriguez-Aliaga, P.; Presse, S.; Martin, A.; Bustamante, C. The ClpXP protease unfolds substrates using a constant rate of pulling but different gears (2013), Cell, 155, X636-X646.
[Cordova 2014] Cordova, J.C.; Olivares, A.O.; Shin, Y.; Stinson, B.M.; Calmat, S.; Schmitz, K.R.; Aubin-Tam, M.E.; Baker, T.A.; Lang, M.J.; Sauer, R.T. Stochastic but highly coordinated protein unfolding and translocation by the ClpXP proteolytic machine (2014), Cell, 158, 647-658.
[Bonnet 2013] Bonnet, M.; Stegmann, M.; Maglica, Z.; Stiegeler, E.; Weber-Ban, E.; Hennecke, H.; Mesa, S. FixK2, a key regulator in Bradyrhizobium japonicum, is a substrate for the protease ClpAP in vitro (2013), FEBS Lett., 587, 88-93.
[Li 2014] Li, D.; Zhang, C.; Lu, N.; Mu, L.; He, Y.; Xu, L.; Yang, J.; Fan, Y.; Kang, Y.; Yang, C. Cloning and characterization of Clp protease proteolytic subunit 2 and its implication in clinical diagnosis of tuberculosis (2014), Int. J. Clin. Exp. Pathol., 7, 5674-5682.
[Gersch 2014] Gersch, M.; Kolb, R.; Alte, F.; Groll, M.; Sieber, S.A. Disruption of oligomerization and dehydroalanine formation as mechanisms for ClpP protease inhibition (2014), J. Am. Chem. Soc., 136, 1360-1366.
[Wahl 2014] Wahl, A.; Servais, F.; Drucbert, A.S.; Foulon, C.; Fontaine, L.; Hols, P. Control of natural transformation in salivarius Streptococci through specific degradation of sigmaX by the MecA-ClpCP protease complex (2014), J. Bacteriol., 196, 2807-2816.
[Sato 2014] Sato, Y.; Takaya, A.; Mouslim, C.; Hughes, K.T.; Yamamoto, T. FliT selectively enhances proteolysis of FlhC subunit in FlhD4C2 complex by an ATP-dependent protease, ClpXP (2014), J. Biol. Chem., 289, 33001-33011.
[Brzozowska 2014] Brzozowska, I.; Zielenkiewicz, U. The ClpXP protease is responsible for the degradation of the Epsilon antidote to the Zeta toxin of the streptococcal pSM19035 plasmid (2014), J. Biol. Chem., 289, 7514-7523.
[Bhat 2013] Bhat, N.H.; Vass, R.H.; Stoddard, P.R.; Shin, D.K.; Chien, P. Identification of ClpP substrates in Caulobacter crescentus reveals a role for regulated proteolysis in bacterial development (2013), Mol. Microbiol., 88, 1083-1092.
[Gersch 2015] Gersch, M.; Famulla, K.; Dahmen, M.; Goebl, C.; Malik, I.; Richter, K.; Korotkov, V.S.; Sass, P.; Ruebsamen-Schaeff, H.; Madl, T.; Broetz-Oesterhelt, H.; Sieber, S.A. AAA+ chaperones and acyldepsipeptides activate the ClpP protease via conformational control (2015), Nat. Commun., 6, 6320.
[Derrien 2012] Derrien, B.; Majeran, W.; Effantin, G.; Ebenezer, J.; Friso, G.; van Wijk, K.J.; Steven, A.C.; Maurizi, M.R.; Vallon, O. The purification of the Chlamydomonas reinhardtii chloroplast ClpP complex: additional subunits and structural features (2012), Plant Mol. Biol., 80, 189-202.
[Xie 2013] Xie, F.; Zhang, Y.; Li, G.; Zhou, L.; Liu, S.; Wang, C. The ClpP protease is required for the stress tolerance and biofilm formation in Actinobacillus pleuropneumoniae (2013), PLoS ONE, 8, e53600.
[Personne 2013] Personne, Y.; Brown, A.; Schuessler, D.; Parish, T. Mycobacterium tuberculosis ClpP proteases are co-transcribed but exhibit different substrate specificities (2013), PLoS ONE, 8, e60228.
[Lee 2013] Lee, J.O.; Kim, J.Y.; Rhee, D.K.; Pyo, S. Streptococcus pneumoniae ClpP protease induces apoptosis via caspase-independent pathway in human neuroblastoma cells: cytoplasmic relocalization of p53 (2013), Toxicon, 70, 142-152.
[Alexopoulos 2012] Alexopoulos, J.A.; Guarne, A.; Ortega, J. ClpP: a structurally dynamic protease regulated by AAA+ proteins (2012), J. Struct. Biol., 179, 202-210.
[Amor 2016] Amor, A.J.; Schmitz, K.R.; Sello, J.K.; Baker, T.A.; Sauer, R.T. Highly dynamic interactions maintain kinetic stability of the ClpXP protease during the ATP-fueled mechanical cycle (2016), ACS Chem. Biol., 11, 1552-1560.
[Ni 2016] Ni, T.; Ye, F.; Liu, X.; Zhang, J.; Liu, H.; Li, J.; Zhang, Y.; Sun, Y.; Wang, M.; Luo, C.; Jiang, H.; Lan, L.; Gan, J.; Zhang, A.; Zhou, H.; Yang, C.G. Characterization of gain-of-function mutant provides new insights into ClpP structure (2016), ACS Chem. Biol., 11, 1964-1972 .
[Choules 2019] Choules, M.P.; Wolf, N.M.; Lee, H.; Anderson, J.R.; Grzelak, E.M.; Wang, Y.; Ma, R.; Gao, W.; McAlpine, J.B.; Jin, Y.Y.; Cheng, J.; Lee, H.; Suh, J.W.; Duc, N.M.; Paik, S.; Choe, J.H.; Jo, E.K.; Chang, C.L.; Lee, J.S.; Jaki, B.U.; Pauli, G.F.; Franzblau, S.G.; Cho, S. Rufomycin targets ClpC1 proteolysis in Mycobacterium tuberculosis and M. abscessus (2019), Antimicrob. Agents Chemother., 63, e02204 .
[Aguado 2015] Aguado, A.; Fernandez-Higuero, J.A.; Cabrera, Y.; Moro, F.; Muga, A. ClpB dynamics is driven by its ATPase cycle and regulated by the DnaK system and substrate proteins (2015), Biochem. J., 466, 561-570 .
[Zhang 2016] Zhang, Y.; Maurizi, M.R. Mitochondrial ClpP activity is required for cisplatin resistance in human cells (2016), Biochim. Biophys. Acta, 1862, 252-264 .
[Marsee 2018] Marsee, J.D.; Ridings, A.; Yu, T.; Miller, J.M. Mycobacterium tuberculosis ClpC1 N-terminal domain is dispensable for adaptor protein-dependent allosteric regulation (2018), Int. J. Mol. Sci., 19, 3651 .
[Weinhaeupl 2018] Weinhaeupl, K.; Brennich, M.; Kazmaier, U.; Lelievre, J.; Ballell, L.; Goldberg, A.; Schanda, P.; Fraga, H. The antibiotic cyclomarin blocks arginine-phosphate-induced millisecond dynamics in the N-terminal domain of ClpC1 from Mycobacterium tuberculosis (2018), J. Biol. Chem., 293, 8379-8393 .
[Trentini 2016] Trentini, D.B.; Suskiewicz, M.J.; Heuck, A.; Kurzbauer, R.; Deszcz, L.; Mechtler, K.; Clausen, T. Arginine phosphorylation marks proteins for degradation by a Clp protease (2016), Nature, 539, 48-53 .
[Tapken 2015] Tapken, W.; Kim, J.; Nishimura, K.; van Wijk, K.; Pilon, M. The Clp protease system is required for copper ion-dependent turnover of the PAA2/HMA8 copper transporter in chloroplasts (2015), New Phytol., 205, 511-517 .
[Leodolter 2015] Leodolter, J.; Warweg, J.; Weber-Ban, E. The Mycobacterium tuberculosis ClpP1P2 protease interacts asymmetrically with its ATPase partners ClpX and ClpC1 (2015), PLoS ONE, 10, e0125345 .
[Shi 2018] Shi, X.; Wu, T.; M Cole, C.; K Devaraj, N.; Joseph, S. Optimization of ClpXP activity and protein synthesis in an E. coli extract-based cell-free expression system (2018), Sci. Rep., 8, 3488 .